An enzyme

## Reaction
S-adenosyl-L-methionine + an (S)-7,8,13,14-tetrahydroprotoberberine = S-adenosyl-L-homocysteine + an (S)-cis-N-methyl-7,8,13,14-tetrahydroprotoberberine

## Reactions in KEGG
Stylopine + S-Adenosyl-L-methionine <=> (S)-cis-N-Methylstylopine + S-Adenosyl-L-homocysteine (R04691)
S-Adenosyl-L-methionine + (S)-Tetrahydroprotoberberine <=> S-Adenosyl-L-homocysteine + (S)-cis-N-Methyl-7,8,13,14-tetrahydroprotoberberine (R04716)
S-Adenosyl-L-methionine + (S)-Canadine <=> S-Adenosyl-L-homocysteine + (S)-cis-N-Methylcanadine (R08789)

## Substrates
S-adenosyl-L-methionine; (S)-7,8,13,14-tetrahydroprotoberberine

## Products
S-adenosyl-L-homocysteine; (S)-cis-N-methyl-7,8,13,14-tetrahydroprotoberberine

## Pathways
Isoquinoline alkaloid biosynthesis (map00950)
Metabolic pathways (map01100)
Biosynthesis of secondary metabolites (map01110)

The enzyme described above: (S)-tetrahydroprotoberberine N-methyltransferase
EC 2.1.1.122
Class: Transferases > Transferring one-carbon groups > Methyltransferases
Systematic name: S-adenosyl-L-methionine:(S)-7,8,13,14-tetrahydroprotoberberine cis-N-methyltransferase
Also called: tetrahydroprotoberberine cis-N-methyltransferase

## Comment
Involved in the biosynthesis of isoquinoline alkaloids in plants. Substrates include (S)-canadine, (S)-stylopine, and (S)-tetrahydropalmatine.

## Orthologs
(S)-tetrahydroprotoberberine N-methyltransferase (K13396)

## History
EC 2.1.1.122 created 1999, modified 2023

## References
Rueffer M et al. Partial purification and characterization of S-adenosyl-L-methionine:(S)-tetrahydroprotoberberine cis-N-methyltransferase from suspension-cultured cells of Eschscholtzia and Corydalis. Phytochemistry 29:3727-3733 (1990)
Liscombe DK and Facchini PJ. Molecular cloning and characterization of tetrahydroprotoberberine cis-N-methyltransferase, an enzyme involved in alkaloid biosynthesis in opium poppy. J Biol Chem 282:14741-51 (2007) PMID:17389594
Liscombe DK et al. Targeted metabolite and transcript profiling for elucidating enzyme function: isolation of novel N-methyltransferases from three benzylisoquinoline alkaloid-producing species. Plant J 60:729-43 (2009) PMID:19624470
